Reaction: (gibberellin-44),2-oxoglutarate:oxygen oxidoreductase
KEGG reaction R03806

## Equation
Gibberellin A44 diacid + 2-Oxoglutarate + Oxygen <=> Gibberellin A19 + Succinate + CO2 + H2O

## Compounds
H2O (C00001, H2O)
Oxygen (C00007, O2)
CO2 (C00011, CO2)
2-Oxoglutarate (C00026, C5H6O5)
Succinate (C00042, C4H6O4)
Gibberellin A19 (C02034, C20H26O6)
Gibberellin A44 diacid (C06095, C20H28O6)

## Substrate-product pairs
Gibberellin A19 / Gibberellin A44 diacid (RC00893)

## Pathways
Diterpenoid biosynthesis (map00904)
Metabolic pathways (map01100)
Biosynthesis of secondary metabolites (map01110)

## Modules
Gibberellin A4/A1 biosynthesis, plants, GA12/GA53 => GA4/GA1 (M00928)

## Enzymes
gibberellin-44 dioxygenase (EC 1.14.11.12)

## Orthologs
gibberellin-44 dioxygenase (GA20ox, K05282): Arabidopsis GA20OX5, GA20OX4, GA20OX1, GA20OX3, GA20OX2
